Positive regulation of cold-induced thermogenesis in brown adipose tissue by LETMD1. (Human)
GO-CAM causal activity model. Organism: Homo sapiens.

Activities in causal order:
1. molecular adaptor activity, enabled by LETMD1 [PMID 34910916]
   input: SMARCA4 [PMID 34910916]
   occurs in: nucleus (part of brown adipocyte) [PMID 34910916]
   part of: positive regulation of cold-induced thermogenesis [PMID 34910916]
   directly positively regulates (+) step 2 (SMARCA4 ATP-dependent chromatin remodeler activity)

2. ATP-dependent chromatin remodeler activity, enabled by SMARCA4 [PMID 34910916]
   occurs in: nucleus (part of brown adipocyte) [PMID 34910916]
   part of: transcription initiation-coupled chromatin remodeling (part of positive regulation of cold-induced thermogenesis) [PMID 34910916]

Gene products: LETMD1, SMARCA4